One subsystem of plata_orig_xml (BioModels MODEL2408040005), a genome-scale metabolic model of an unnamed organism: 4 reactions and 3 genes.

1. HcysE
   L_Homocysteine [cytoplasm] → Homocysteine [extracellular]

2. GCM
   glucocerebroside [cytoplasm] → gluside [extracellular]
   Genes: PFI0775w

3. LAC
   L_Lactate [cytoplasm] → lac_L [extracellular]
   Genes: (PFB0465c) or (PFI1295c)

Boundary reactions, cytoplasm, leaves the system: Anthranilate.

Subsystem: Export